[amino-group carrier protein]-C-terminal-N-(1,4-dicarboxybutan-1-yl)-L-glutamine (cpd43282) in ModelSEED biochemistry

Formed in:
- ATP + L-2-Aminoadipate + [amino-group carrier protein]-C-terminal-L-glutamate <=> ADP + Phosphate + H+ + [amino-group carrier protein]-C-terminal-N-(1,4-dicarboxybutan-1-yl)-L-glutamine (rxn51462)
Consumed in:
- ATP + [amino-group carrier protein]-C-terminal-N-(1,4-dicarboxybutan-1-yl)-L-glutamine <=> ADP + [amino-group carrier protein]-C-terminal-N-(1-carboxy-5-phosphooxy-5-oxopentan-1-yl)-L-glutamine (rxn51463)